100-1 (cpd09158) in ModelSEED biochemistry

formula C31H34O10, charge 0, mass 566.0; SMILES C[C@@H]1O[C@@H](O[C@@H]2C[C@H](c3ccc4c(c3O)C(=O)c3ccc5c(c3C4=O)C(=O)C[C@](C)(O)C5)O[C@H](C)[C@H]2O)CC[C@@H]1O; InChIKey UHODELBZXFLXFX-UXUTXJLASA-N

KEGG C12405

Formed in:
- Urdamycinone B + dTDP-beta-L-rhodinose <=> H+ + dTDP + 100-1 (rxn04494)
Consumed in:
- 100-1 + dTDP-beta-D-olivose <=> H+ + dTDP + Urdamycin B (rxn04495)
- dTDP-D-olivose + 100-1 <=> H+ + dTDP + Urdamycin B (rxn14030, EC 2.4.1.-)